Consensus protein-protein binding domains in BAG3
Novel BAG3 Variants in African American Patients with Cardiomyopathy: Reduced β-Adrenergic Responsiveness in Excitation-Contraction. Arthur M. Feldman, et al. J Card Fail. ;26(12):1075-1085. PMC7736114, F1

BAG3 serves as a co-chaperone for both the constituitively expressed and the inducible heat shock protein 70 (Hsc70/Hsp70): its BAG domain binding with the ATPase binding site of Hsc70/Hsp70. Hsp70-BAG3 interactions mediate chaperone assisted autophagy by shuttling client proteins along the cellular micro-tubular apparatus that are dedicated to eliminating mis-folded proteins. The BAG domain also couples with the anti-apoptotic protein Bcl-2 resulting in inhibition of apoptosis. Two highly conserved IPV (Ile-Pro-Val) motifs allow BAG3 to interact with the small heat shock proteins HspB8 and HspB6 to support macroautophagy, a process in which mis-folded or damaged proteins and organelles (e.g. mitochondria) are sequestered in autophagosomes and degraded whereas the second IPV domain binds to αβ-crystallin with the subsequent inhibition of protein aggregation. The WW domain plays a pivotal role in chaperone-assisted selective autophagy or CASA, a tension-induced autophagy pathway that is essential for mechano-transduction in muscle and immune cells, . The WW region also couples with the PXXP region to modify the three-dimensional structure of the protein. The proline-rich PXXP region also facilitates binding to the SH3 (Src homology 3)-containing protein phospholipase C-γ (PLC-γ) with subsequent stimulation of invasion, adhesion and migration of cancer cells, and the retrograde transport of mis-folded proteins to peri-nuclear aggresomes.

Candidate Mus musculus genes, from OCR of the figure and alias matching: ipv, Hspb8, Hspb6
